BETA-D-GALACTOSYL-ETCETERA-GALACTOSAMINY (cpd22425) in ModelSEED biochemistry

formula C14H24NO11R, charge 0; SMILES *O[C@H]1O[C@H](CO)[C@H](O)[C@H](O[C@@H]2O[C@H](CO)[C@H](O)[C@H](O)[C@H]2O)[C@H]1NC(C)=O

MetaCyc BETA-D-GALACTOSYL-ETCETERA-GALACTOSAMINY

Formed in:
- UDP-galactose + CPD-8573 <=> UDP + H+ + BETA-D-GALACTOSYL-ETCETERA-GALACTOSAMINY (rxn17506, EC 2.4.1.122)
Consumed in:
- UDP-N-acetylglucosamine + BETA-D-GALACTOSYL-ETCETERA-GALACTOSAMINY <=> UDP + H+ + GALACTOSYL-BETA-GALACTOSAMINYL-R (rxn17493, EC 2.4.1.102)
- CMP-N-acetylneuraminate + BETA-D-GALACTOSYL-ETCETERA-GALACTOSAMINY <=> CMP + H+ + alpha-N-Acetylneuraminyl-2,3-beta-D-galactosyl-1,3-N-acetyl-alpha-D- galactosaminyl-R (rxn17633, EC 2.4.99.4)